Arginine and Proline Metabolism in Yersinia pestis CO92
Subsystem of iPC815, a genome-scale metabolic model of Yersinia pestis CO92. It holds 30 reactions and 30 genes.

1. 4-aminobutyrate transaminase, EC 2.6.1.19
   4-Aminobutanoate + 2-Oxoglutarate => L-Glutamate + Succinic semialdehyde  (cytosol)
   Genes: YPO_RS15190 [YPO2844]
   Rhea 23353, 23352; KEGG R01648; MetaNetX MNXR95186

2. N-acetylglutamate synthase, EC 2.3.1.1
   Acetyl-CoA + L-Glutamate => N-Acetyl-L-glutamate + CoA + H+  (cytosol)
   Genes: argA [YPO1022]
   Rhea 24295, 24292; KEGG R00259; MetaNetX MNXR95259

3. Acetylglutamate kinase, EC 2.7.2.8
   N-Acetyl-L-glutamate + ATP => N-Acetyl-L-glutamyl 5-phosphate + ADP  (cytosol)
   Genes: argB [YPO3925]
   Rhea 14632, 14631; KEGG R02649; MetaNetX MNXR95256

4. N-acetyl-g-glutamyl-phosphate reductase, EC 1.2.1.38
   N-Acetyl-L-glutamate 5-semialdehyde + NADP+ + Phosphate <=> N-Acetyl-L-glutamyl 5-phosphate + H+ + NADPH  (cytosol)
   Genes: argC [YPO3927]
   Rhea 21590, 21591; KEGG R03443; MetaNetX MNXR95530

5. Acetylornithine transaminase, EC 2.6.1.11
   N2-Acetyl-L-ornithine + 2-Oxoglutarate <=> N-Acetyl-L-glutamate 5-semialdehyde + L-Glutamate  (cytosol)
   Genes: YPO_RS10805 [YPO1962]
   Rhea 18051, 18050; KEGG R02283; MetaNetX MNXR95388

6. N-acetylornithine deacetylase
   N-Acetyl-L-glutamate 5-semialdehyde + H2O => Acetate + L-Glutamate 5-semialdehyde  (cytosol)
   Genes: argE [YPO3928]
   Rhea 30505, 30503; MetaNetX MNXR101860

7. Glutamate 5-kinase, EC 2.7.2.11
   ATP + L-Glutamate => ADP + L-Glutamate 5-phosphate  (cytosol)
   Genes: proB [YPO3222]
   Rhea 14878, 14880; KEGG R00239; MetaNetX MNXR100277

8. Glutamate-5-semialdehyde dehydrogenase, EC 1.2.1.41
   L-Glutamate 5-phosphate + H+ + NADPH => L-Glutamate 5-semialdehyde + NADP+ + Phosphate  (cytosol)
   Genes: proA [YPO3221]
   Rhea 19541, 19543; KEGG R03313; MetaNetX MNXR99896

9. Succinate-semialdehyde dehydrogenase (NADP), EC 1.2.1.79, 1.2.1.16
   H2O + NADP+ + Succinic semialdehyde => 2 H+ + NADPH + Succinate  (cytosol)
   Genes: YPO_RS07435 [YPO1290]
   Rhea 13216, 13215; KEGG R00714; MetaNetX MNXR104541

10. Acetylornithine deacetylase, EC 3.5.1.16, 3.5.1.14
   N2-Acetyl-L-ornithine + H2O => Acetate + Ornithine  (cytosol)
   Genes: argE [YPO3928]
   Rhea 15941, 15942; KEGG R00669; MetaNetX MNXR95377

11. Ornithine Decarboxylase, EC 4.1.1.17
   H+ + Ornithine => CO2 + Putrescine  (cytosol)
   Genes: speF [YPO0960]
   Rhea 22964, 22967; KEGG R00670; MetaNetX MNXR102209

12. Spermidine synthase, EC 2.5.1.16
   S-Adenosylmethioninamine + Putrescine => 5-Methylthioadenosine + H+ + Spermidine  (cytosol)
   Genes: speE [YPO3411]
   Rhea 12724, 12721; KEGG R01920; MetaNetX MNXR95860

13. Methylthioadenosine nucleosidase, EC 3.2.2.9, 3.2.2.16
   5-Methylthioadenosine + H2O => 5-Methylthio-D-ribose + Adenine  (cytosol)
   Genes: mtnN [YPO3384]
   Rhea 13620, 13619; KEGG R01401; MetaNetX MNXR101744

14. Spermidine acetyltransferase, EC 2.3.1.57
   Acetyl-CoA + Spermidine => N1-Acetylspermidine + CoA + H+  (cytosol)
   Genes: speG [YPO2830]
   Rhea 28153, 28151; MetaNetX MNXR104491

15. Spermidine acetyltransferase (N8), EC 2.6.1.29, 2.3.1.57
   Acetyl-CoA + Spermidine => CoA + H+ + N8-Acetylspermidine  (cytosol)
   Genes: speG [YPO2830]
   Rhea 28272, 28273; MetaNetX MNXR104492

16. Ornithine carbamoyltransferase, EC 2.1.3.3
   Carbamoyl phosphate + Ornithine <=> L-Citrulline + H+ + Phosphate  (cytosol)
   Genes: argF [YPO3446]
   Rhea 19514, 19516; KEGG R01398; MetaNetX MNXR102137

17. Argininosuccinate synthase, EC 6.3.4.5
   L-Aspartate + ATP + L-Citrulline => AMP + N(omega)-(L-Arginino)succinate + H+ + Diphosphate  (cytosol)
   Genes: argG [YPO1570]
   Rhea 10933, 10935; KEGG R01954; MetaNetX MNXR138060

18. Argininosuccinate lyase, EC 4.3.2.1
   N(omega)-(L-Arginino)succinate <=> L-Arginine + Fumarate  (cytosol)
   Genes: argH [YPO3924]
   Rhea 24021, 24020; KEGG R01086; MetaNetX MNXR138059

19. Arginine succinyltransferase, EC 2.3.1.109
   L-Arginine + Succinyl-CoA => CoA + H+ + N2-Succinyl-L-arginine  (cytosol)
   Genes: astA [YPO1963]
   Rhea 15185, 15187; KEGG R00832; MetaNetX MNXR96115

20. Succinylarginine dihydrolase, EC 3.5.3.23
   2 H2O + 2 H+ + N2-Succinyl-L-arginine => CO2 + 2 Ammonium + N2-Succinyl-L-ornithine  (cytosol)
   Genes: astB [YPO1965]
   Rhea 19534, 19535; KEGG R04189; MetaNetX MNXR104239

21. Succinylornithine transaminase, EC 2.6.1.81
   2-Oxoglutarate + N2-Succinyl-L-ornithine => L-Glutamate + N2-Succinyl-L-glutamate 5-semialdehyde  (cytosol)
   Genes: YPO_RS10805 [YPO1962]
   Rhea 16954, 16953; KEGG R04217; MetaNetX MNXR104477

22. Succinylglutamic semialdehyde dehydrogenase, EC 1.2.1.71
   H2O + NAD+ + N2-Succinyl-L-glutamate 5-semialdehyde => 2 H+ + NADH + N2-Succinyl-L-glutamate  (cytosol)
   Genes: astD [YPO1964]
   Rhea 10813, 10812; KEGG R05049; MetaNetX MNXR104368

23. Succinylglutamate desuccinylase, EC 3.5.1.96
   H2O + N2-Succinyl-L-glutamate => L-Glutamate + Succinate  (cytosol)
   Genes: astE [YPO1966]
   Rhea 15170, 15172; KEGG R00411; MetaNetX MNXR104362

24. Adenosylmethionine decarboxylase, EC 4.1.1.50
   S-Adenosyl-L-methionine + H+ => S-Adenosylmethioninamine + CO2  (cytosol)
   Genes: speD [YPO3412]
   Rhea 15982, 15983; KEGG R00178; MetaNetX MNXR95455

25. Aminopeptidase (pro-gly)
   H2O + L-Prolinylglycine => Glycine + L-Proline  (cytosol)
   Genes: pepA [YPO3441] or pepD [YPO3230] or pepN [YPO1414] or pepB [YPO2889]
   Rhea 28802, 28799; MetaNetX MNXR95829

26. Proline dehydrogenase, EC 1.5.-.-, 1.5.99.8
   FAD + L-Proline => 1-Pyrroline-5-carboxylate + FADH2 + H+  (cytosol)
   Genes: putA [YPO1851]
   Rhea 26124, 26127; KEGG R10507; MetaNetX MNXR103187

27. 1-pyrroline-5-carboxylate dehydrogenase, EC 1.5.1.12, 1.2.1.88
   1-Pyrroline-5-carboxylate + 2 H2O + NAD+ => L-Glutamate + H+ + NADH  (cytosol)
   Genes: putA [YPO1851]
   Rhea 16417, 16418; KEGG R00707; MetaNetX MNXR102301

28. Pyrroline-5-carboxylate reductase, EC 1.5.1.2
   1-Pyrroline-5-carboxylate + 2 H+ + NADPH => NADP+ + L-Proline  (cytosol)
   Genes: proC [YPO0942]
   Rhea 14111, 14112; KEGG R01251; MetaNetX MNXR102302

29. Arginine decarboxylase, EC 4.1.1.19
   L-Arginine + H+ => Agmatine + CO2  (periplasm)
   Genes: speA [YPO0929]
   Rhea 17641, 17642; KEGG R00566; MetaNetX MNXR95940

30. Carbamoyl-phosphate synthase (glutamine-hydrolysing), EC 6.3.5.5
   2 ATP + L-Glutamine + H2O + Bicarbonate => 2 ADP + Carbamoyl phosphate + L-Glutamate + 2 H+ + Phosphate  (cytosol)
   Genes: carA [YPO0481] and carB [YPO0482]
   Rhea 18635, 18633; KEGG R00575; MetaNetX MNXR96485